Organism: Pseudomonas aeruginosa PAO1
Location: Extracellular
General function: protein secretion by the type III secretion system
Specific function: protein binding

Protein: Pcr3 (pcr3, PA1701); also called pcr3